Pathway: L-leucine biosynthesis
Organism: Rickettsia typhi (strain ATCC VR-144 / Wilmington)

Class: Amino-acid biosynthesis

Sub-pathway: L-leucine from 3-methyl-2-oxobutanoate
Step 4 of 4: Probable branched-chain-amino-acid aminotransferase, gene ilvE (RT0414), UniProt Q9AKE5, EC 2.6.1.42
  L-leucine + 2-oxoglutarate = 4-methyl-2-oxopentanoate + L-glutamate [RHEA:18321]
  L-isoleucine + 2-oxoglutarate = (S)-3-methyl-2-oxopentanoate + L-glutamate [RHEA:24801]
  L-valine + 2-oxoglutarate = 3-methyl-2-oxobutanoate + L-glutamate [RHEA:24813]
  Cofactors: pyridoxal 5'-phosphate
